MNXR205449: reaction in the MetaNetX namespace

Reaction: (6Z,9Z,12Z,15Z)-octadecatetraenoyl-CoA (MNXM1103967) + (S)-carnitine (MNXM1105736) = Stearidonyl carnitine (MNXM1372546) + CoA (MNXM727276)
Mass and charge balanced.
Compounds:
- (6Z,9Z,12Z,15Z)-octadecatetraenoyl-CoA (MNXM1103967; chebi:71489), C39H58N7O17P3S, charge -4, SMILES CC/C=C\C/C=C\C/C=C\C/C=C\CCCCC(=O)SCCNC(=O)CCNC(=O)[C@H](O)C(C)(C)COP(=O)([O-])OP(=O)([O-])OC[C@H]1O[C@@H](N2C=NC3=C2N=CN=C3N)[C@H](O)[C@@H]1OP(=O)([O-])[O-]
- (S)-carnitine (MNXM1105736; chebi:11060), C7H15NO3, charge 0, SMILES C[N+](C)(C)C[C@@H](O)CC(=O)[O-]
- Stearidonyl carnitine (MNXM1372546; chebi:175355), C25H41NO4, charge 0, SMILES CC/C=C\C/C=C\CC/C=C\CC/C=C\CCC(=O)OC(CC(=O)[O-])C[N+](C)(C)C
- CoA (MNXM727276; chebi:57287), C21H32N7O16P3S, charge -4, SMILES CC(C)(COP(=O)([O-])OP(=O)([O-])OC[C@H]1O[C@@H](N2C=NC3=C2N=CN=C3N)[C@H](O)[C@@H]1OP(=O)([O-])[O-])[C@@H](O)C(=O)NCCC(=O)NCCS

The same reaction in each source database:
- VMH HMR_2862: L-Carnitine + stearidonyl coenzyme A => Coenzyme A + stearidonyl carnitine
- VMH STRDNCCPT1: L-Carnitine + stearidonyl coenzyme A => Coenzyme A + stearidonyl carnitine
- VMH STRDNCCPT2: Coenzyme A + stearidonyl carnitine => L-Carnitine + stearidonyl coenzyme A
